Caption: The figure summarizes effects of P450 inhibitors (both the non-specific inhibitors Metyr and SKF-525A and the CYP2E1-selective inhibitors CHX and DITC), P450 inducers (PYR, CLO), GSH depletors (BSO, DEM), and intracellular GSH enhancers (GSH for kidney cells and Met for hepatocytes) on metabolism and acute cytotoxicity of Tri. + or −, increase or decrease, respectively, in activity, pathway flux, or response.
Paper: Modulation of Hepatic and Renal Metabolism and Toxicity of Trichloroethylene and Perchloroethylene by Alterations in Status of Cytochrome P450 and Glutathione. Lawrence H. Lash, et al. Toxicology. ;235(1-2):11-26. PMC1976278, Figure 8
Pathway figure: Hepatic and Renal Metabolism and Toxicity of Trichloroethylene and Perchloroethylene by Alterations in Status of Cytochrome P450 and Glutathione
